mmu-miR-377-3p
Mus musculus, miRTarBase

Content: experimentally tested microRNA to target interactions; genes are those of the organism named

Repressed targets with strong evidence (1):
- Sumf1 (sulfatase modifying factor 1): Western blotting (site GCUAUUUUUUUGCCAUGUGUGAA, AGACUCCAUUCAGGGUGUGUGAU); PMID 31990124

Weak evidence from HITS-CLIP, PMID 19536157 (26):
Agpat4 Arhgef15 Arnt Atl2 Cadm2 Ccdc138 Clic5 D16Ertd472e Ephb3 Gad2 Lrp8 Pax3 Pdpk1 Prrg3 Rcan2 Selenot Slc36a1 Tmem170b Tmem8b Tmlhe Tnfrsf1b Trp53i11 Wdcp Zdhhc24 Zfp467
Zfp532

Weak evidence from HITS-CLIP, PMID 21258322 (83):
- Ackr4 (atypical chemokine receptor 4)
- Acvr1b (activin A receptor, type 1B)
- Adam19 (ADAM metallopeptidase domain 19)
- Adamts9 (ADAM metallopeptidase with thrombospondin type 1 motif 9)
- Adra2b (adrenergic receptor, alpha 2b)
- Arf3 (ARF GTPase 3)
- Arhgef9 (CDC42 guanine nucleotide exchange factor 9)
- Atm (ataxia telangiectasia mutated)
- Atxn7 (ataxin 7)
- Bbc3 (BCL2 binding component 3)
- Cadm3 (cell adhesion molecule 3)
- Capza1 (capping actin protein of muscle Z-line subunit alpha 1)
- Cd3d (CD3 antigen, delta polypeptide)
- Cisd2 (CDGSH iron sulfur domain 2)
- Clec4a2 (C-type lectin domain family 4, member a2)
- Coa5 (cytochrome C oxidase assembly factor 5)
- Creb5 (cAMP responsive element binding protein 5)
- Cry2 (cryptochrome circadian regulator 2)
- E2f1 (E2F transcription factor 1)
- Ehf (ets homologous factor)
- Elovl7 (ELOVL fatty acid elongase 7)
- Ephx3 (epoxide hydrolase 3)
- F11r (F11 receptor)
- Fam53c (family with sequence similarity 53, member C)
- Fbxl17 (F-box and leucine-rich repeat protein 17)
- Frmd3 (FERM domain containing 3)
- Fubp1 (far upstream element (FUSE) binding protein 1)
- Gpd1l (glycerol-3-phosphate dehydrogenase 1-like)
- Gxylt2 (glucoside xylosyltransferase 2)
- Hook3 (hook microtubule tethering protein 3)
- Igdcc4 (immunoglobulin superfamily, DCC subclass, member 4)
- Ikzf2 (IKAROS family zinc finger 2)
- Ino80d (INO80 complex subunit D)
- Insig2 (insulin induced gene 2)
- Iqsec3 (IQ motif and Sec7 domain 3)
- Itgam (integrin alpha M)
- Kcna4 (potassium voltage-gated channel, shaker-related subfamily, member 4)
- Krtap4-9 (keratin associated protein 4-9)
- Lcorl (ligand dependent nuclear receptor corepressor-like)
- Lonrf1 (LON peptidase N-terminal domain and ring finger 1)
- Mmab (methylmalonic aciduria (cobalamin deficiency) cblB type homolog (human))
- Net1 (neuroepithelial cell transforming gene 1)
- Nfatc4 (nuclear factor of activated T cells, cytoplasmic, calcineurin dependent 4)
- Ociad2 (OCIA domain containing 2)
- Pacs2 (phosphofurin acidic cluster sorting protein 2)
- Pak4 (p21 (RAC1) activated kinase 4)
- Pappa (pregnancy-associated plasma protein A)
- Pck1 (phosphoenolpyruvate carboxykinase 1, cytosolic)
- Pgbd1 (piggyBac transposable element derived 1)
- Pi15 (peptidase inhibitor 15)
- Plekhg1 (pleckstrin homology and RhoGEF domain containing G1)
- Ppp1r26 (protein phosphatase 1, regulatory subunit 26)
- Prr3 (proline-rich polypeptide 3)
- Prr5 (proline rich 5 (renal))
- Prrg4 (proline rich Gla (G-carboxyglutamic acid) 4 (transmembrane))
- Pttg1 (pituitary tumor-transforming gene 1)
- Rasal2 (RAS protein activator like 2)
- Rnf41 (ring finger protein 41)
- Rsf1 (remodeling and spacing factor 1)
- Sfn (stratifin)
- Shroom1 (shroom family member 1)
- Sin3a (SIN3 transcription regulator family member A)
- Slc1a2 (solute carrier family 1 (glial high affinity glutamate transporter), member 2)
- Slc7a11 (solute carrier family 7 (cationic amino acid transporter, y+ system), member 11)
- Smarca4 (SWI/SNF related, matrix associated, actin dependent regulator of chromatin, subfamily a, member 4)
- Spock2 (sparc/osteonectin, cwcv and kazal-like domains proteoglycan 2)
- Spryd3 (SPRY domain containing 3)
- Tbl1xr1 (Tbl1x/y related 1)
- Tcf15 (transcription factor 15)
- Tmem201 (transmembrane protein 201)
- Tmem65 (transmembrane protein 65)
- Tnfsf10 (tumor necrosis factor (ligand) superfamily, member 10)
- Trak1 (trafficking protein, kinesin binding 1)
- Ubn2 (ubinuclein 2)
- Ubtf (upstream binding transcription factor, RNA polymerase I)
- Ulk3 (unc-51-like kinase 3)
- Wdr59 (WD repeat domain 59)
- Xpnpep3 (X-prolyl aminopeptidase 3, mitochondrial)
- Zdhhc7 (zinc finger, DHHC domain containing 7)
- Zfp663 (zinc finger protein 663)
- Zfp689 (zinc finger protein 689)
- Zfp827 (zinc finger protein 827)
- Zfp839 (zinc finger protein 839)

Weak evidence from HITS-CLIP, PMID 23142080 (14):
Dcp2, Tulp3, Arxes2, Jazf1, Arhgap23, Igfbp3, Ehmt1, Nceh1, Sele, Vdr, Plekha2, Mbtps2, Myrip, Phactr2

Weak evidence from HITS-CLIP, PMID 23597149 (17):
Acot11, Bsn, Cbln3, Cstf3, Dzank1, Gmeb1, Ifit3, Ifit3b, Iglon5, Itsn1, Mob3c, Pfkfb2, Plcl1, Ppp1r2, Rapgef3, Rictor, Slc35a1

Weak evidence from HITS-CLIP, PMID 25083871 (21):
Anln, Arid4a, Atf2, Atg16l1, Cd1d1, Clasp1, Cog7, Fam114a1, Gxylt1, Hexim1, Hnrnpd, Ints8, Lman2, Pabpc4l, Rmi2, Rnf152, Scamp1, Sema4f, Sema6d, Spp1, Zbtb7a

Weak evidence from HITS-CLIP, PMID 26203562 (1):
Slc43a2
